Organism: Mus musculus

Ligands in cell-cell communication lists:
- Iron: listed by MEBOCOST; metabolite transporter; PMID 23506870

Receptor: Slc11a2
Protein name: Natural resistance-associated macrophage protein 2